Pathway: 5-phospho-alpha-D-ribose 1-diphosphate biosynthesis
Organism: Ralstonia nicotianae (strain ATCC BAA-1114 / GMI1000) (Ralstonia solanacearum)

Class: Metabolic intermediate biosynthesis

Sub-pathway: 5-phospho-alpha-D-ribose 1-diphosphate from D-ribose 5-phosphate (route I)
Step 1 of 1: Ribose-phosphate pyrophosphokinase, gene prs (RSc0395), UniProt Q8Y2E1, EC 2.7.6.1
  D-ribose 5-phosphate + ATP = 5-phospho-alpha-D-ribose 1-diphosphate + AMP + H(+) [RHEA:15609]
  Cofactors: Mg(2+)
  Location: Cytoplasm
  Evidence for the pathway: by sequence model
